Stomatal Opening Model (SBML model, repository sybila/biodivine-boolean-models)

Publication: PMID 27542373

Analyzing the long-term behaviors (attractors) of dynamic models of biological systems can provide valuable insight into biological phenotypes and their stability. In this paper we identify the allowed long-term behaviors of a multi-level, 70-node dynamic model of the stomatal opening process in plants. We start by reducing the model’s huge state space. We first reduce unregulated nodes and simple mediator nodes, then simplify the regulatory functions of selected nodes while keeping the model consistent with experimental observations. We perform attractor analysis on the resulting 32-node reduced model by two methods: 1. converting it into a Boolean model, then applying two attractor-finding algorithms; 2. theoretical analysis of the regulatory functions. We further demonstrate the robustness of signal propagation by showing that a large percentage of single-node knockouts does not affect the stomatal opening level. Combining both methods with analysis of perturbation scenarios, we conclude that all nodes except two in the reduced model have a single attractor; and only two nodes can admit oscillations. The multistability or oscillations of these four nodes do not affect the stomatal opening level in any situation. This conclusion applies to the original model as well in all the biologically meaningful cases. In addition, the stomatal opening level is resilient against single-node knockouts. Thus, we conclude that the complex structure of this signal transduction network provides multiple information propagation pathways while not allowing extensive multistability or oscillations, resulting in robust signal propagation. Our innovative combination of methods offers a promising way to analyze multi-level models.

Compartments: extracellular; cytosol

Species
- ABA [extracellular]: symbol S_7; fixed. Abscisic acid
- CO2 [extracellular]: symbol S_20; fixed. Air with ambient carbon dioxide concentration
- RL [extracellular]: symbol S_21; fixed. Red light
- CO2_high [extracellular]: symbol S_24; fixed. Air with high carbon dioxide concentration
- BL [extracellular]: symbol S_27; fixed. Blue light
- Kv [cytosol]: symbol S_1; initial 0; levels 0-1. vacuolar K+ concentration
- PLC [cytosol]: symbol S_2; initial 0; levels 0-1. Phospholipase C Gene: PLC1/ PLC2 UniProt ID: Q39032/ Q39033 Gene ID: 835981/ 819999
- CaATPase [cytosol]: symbol S_3; initial 0; levels 0-1. Ca2+-ATPases and Ca2+/H+ antiporters responsible for Ca2+ efflux from the cytosol
- PK_3 [cytosol]: symbol S_4; initial 0; levels 0-1. a serine/threonine protein kinase that directly phosphorylates the plasma membrane H-ATPase o denote node levels in this model, similar to a multi-level model, the number represents the level of the node, in this case PK.
- Kout [cytosol]: symbol S_5; initial 0; levels 0-1. K+ outward channels at plasma membrane
- AnionCh_high [cytosol]: symbol S_6; initial 0; levels 0-1. Higher levels of anion efflux channels at the plasma membrane
- carbfix [cytosol]: symbol S_8; initial 0; levels 0-1. Light-independent reactions of photosynthesis
- phph [cytosol]: symbol S_9; initial 0; levels 0-1. Light-dependent reactions of photosynthesis
- FFA [cytosol]: symbol S_10; initial 0; levels 0-1. Free Fatty Acids
- AnionCh [cytosol]: symbol S_11; initial 0; levels 0-1. Anion efflux channels at the plasma membrane
- phph_high [cytosol]: symbol S_12; initial 0; levels 0-1. Higher levels of light-dependent reactions of photosynthesis
- HATPase_2 [cytosol]: symbol S_13; initial 0; levels 0-1. 14-3-3 protein bound H+-ATPase
- Cac [cytosol]: symbol S_14; initial 0; levels 0-1. Cytosolic Ca2+ concentration
- CaR [cytosol]: symbol S_15; initial 0; levels 0-1. Ca2+ release from intracellular stores
- HATPase_1 [cytosol]: symbol S_16; initial 0; levels 0-1. 14-3-3 protein bound H+-ATPase To denote node levels in this model, similar to a multi-level model, the number represents the level of the node, in this case HATPase.
- carbfix_high [cytosol]: symbol S_17; initial 0; levels 0-1. Higher levels of light-independent reactions of photosynthesis
- Ci [cytosol]: symbol S_18; initial 0; levels 0-1. Intercellular CO2 concentration
- PMV_pos  [cytosol]: symbol S_19; initial 0; levels 0-1. Positive Plasma Membrane Voltage
- PLA2 [cytosol]: symbol S_22; initial 0; levels 0-1. Phospholipase A2β Gene: PLA2-β UniProt ID: Q8GZB4 Gene ID: ID: 816488
- ROS [cytosol]: symbol S_23; initial 0; levels 0-1. Reactive oxygen species
- Kin [cytosol]: symbol S_25; initial 0; levels 0-1. K+ inward channels at the plasma
- PK_1 [cytosol]: symbol S_26; initial 0; levels 0-1. a serine/threonine protein kinase that directly phosphorylates the plasma membrane H-ATPase To denote node levels in this model, similar to a multi-level model, the number represents the level of the node, in this case PK.
- SO_3 [cytosol]: symbol S_28; initial 0; levels 0-1. Stomatal opening
- SO_1 [cytosol]: symbol S_29; initial 0; levels 0-1. Stomatal opening
- KEV [cytosol]: symbol S_30; initial 0; levels 0-1. K+ efflux from the vacuole to the cytosol
- Kc [cytosol]: symbol S_31; initial 0; levels 0-1. cytosolic K+ concentration
- MCPS [cytosol]: symbol S_32; initial 0; levels 0-1. Mesophyll cell photosynthesis
- SO_2 [cytosol]: symbol S_33; initial 0; levels 0-1. Stomatal opening
- PP1cc_3 [cytosol]: symbol S_34; initial 0; levels 0-1. The catalytic subunit of type 1 phosphatase located in the cytosol To denote node levels in this model, similar to a multi-level model, the number represents the level of the node, in this case PP1cc.
- CaIc [cytosol]: symbol S_35; initial 0; levels 0-1. Inward Ca2+ permeable channels
- PP1cc_1 [cytosol]: symbol S_36; initial 0; levels 0-1. The catalytic subunit of type 1 phosphatase located in the cytosol To denote node levels in this model, similar to a multi-level model, the number represents the level of the node, in this case PP1cc.
- NO [cytosol]: symbol S_37; initial 0; levels 0-1. Nitric oxide
- PMV_neg [cytosol]: symbol S_38; initial 0; levels 0-1. Negative Plasma Membrane Voltage
- PLD [cytosol]: symbol S_39; initial 0; levels 0-1. Phospholipase D
- MCPS_high [cytosol]: symbol S_40; initial 0; levels 0-1. Higher levels of mesophyll cell photosynthesis
- sucrose [cytosol]: symbol S_41; initial 0; levels 0-1. Disaccharide made of glucose and fructose, produced by plants
- ABI1 [cytosol]: symbol S_42; initial 0; levels 0-1. 2C-type protein phosphatase Gene: ABI1 UniProtID: P49597 Gene ID: 828714
- Ci_sup [cytosol]: symbol S_43; initial 0; levels 0-1. Intercellular CO2 concentration
- HATPase_3 [cytosol]: symbol S_44; initial 0; levels 0-1. 14-3-3 protein bound H+-ATPase
- phot1_complex [cytosol]: symbol S_45; initial 0; levels 0-1. Protein: 14-3-3-like protein GF14 lambda 14-3-3 protein bound phototropin 1 Gene ID: P48349 Gene: GRF6 Protein: Phototropin-1 Gene: PHOT1 Gene ID: 823721
- PP1cc_2 [cytosol]: symbol S_46; initial 0; levels 0-1. The catalytic subunit of type 1 phosphatase located in the cytosol To denote node levels in this model, similar to a multi-level model, the number represents the level of the node, in this case PP1cc.
- PLD_high [cytosol]: symbol S_47; initial 0; levels 0-1. Higher levels of phospholipase D
- Cac_high [cytosol]: symbol S_48; initial 0; levels 0-1. Higher levels of cytosolic Ca2+ concentration
- PK_2 [cytosol]: symbol S_49; initial 0; levels 0-1. a serine/threonine protein kinase that directly phosphorylates the plasma membrane H-ATPase o denote node levels in this model, similar to a multi-level model, the number represents the level of the node, in this case PK.

Logical rules
- Kv [cytosol]: level 1 if S_31 = 1; otherwise 0
   inputs: Kc [cytosol] (activates)
   Kc activates Kv.
- PLC [cytosol]: level 1 if S_7 = 1 and S_14 = 1 or S_27 = 1; otherwise 0
   inputs: ABA [extracellular] (activates), Cac [cytosol] (activates), BL [extracellular] (activates)
   ABA in conjunction with Cac activates PLC. BL activates PLC.
- CaATPase [cytosol]: level 1 if S_14 = 1; otherwise 0
   inputs: Cac [cytosol] (activates)
   Cac activates CaATPase.
- PK_3 [cytosol]: level 1 if S_36 = 1 and (S_34 = 1 and S_18 = 1 and not (S_46 = 1) and not (S_43 = 1) or S_46 = 1 and not (S_34 = 1) and not (S_18 = 1) and not (S_43 = 1) or S_34 = 1 and S_43 = 1 and not (S_46 = 1) and not (S_18 = 1)); otherwise 0
   inputs: PP1cc_1 [cytosol] (activates), PP1cc_3 [cytosol] (dual effect), PP1cc_2 [cytosol] (dual effect), Ci [cytosol] (dual effect), Ci_sup [cytosol] (dual effect)
   PP1cc_1 is a positive regulators of PK_1 when specific combinations of each PP1cc are met.
- Kout [cytosol]: level 1 if S_19 = 1 and (not (S_23 = 1) or not (S_37 = 1) or S_7 = 1 or S_18 = 1 and S_43 = 1 or not (S_10 = 1)); otherwise 0
   inputs: PMV_pos  [cytosol] (activates), ABA [extracellular] (activates), NO [cytosol] (inhibits), ROS [cytosol] (inhibits), Ci [cytosol] (activates), FFA [cytosol] (inhibits), Ci_sup [cytosol] (activates)
   PMV_pos activates Kout when one of the following conditions is met: ci and Ci_sup are active, ABA is active, ROS is inactive, NO is inactive, or FFA is inactive.
- AnionCh_high [cytosol]: level 1 if S_18 = 1 and S_43 = 1 or S_7 = 1 and not (S_42 = 1) or S_48 = 1 and not (S_42 = 1); otherwise 0
   inputs: ABA [extracellular] (activates), Ci [cytosol] (activates), Cac_high [cytosol] (activates), ABI1 [cytosol] (inhibits), Ci_sup [cytosol] (activates)
   ABA and Cac_high activates AnionCh_high. Ci activates AnionCh_high when Ci_sup is active. ABI1 inhibits AnionCh_high and is dominant to ABA and Cac_high.
- carbfix [cytosol]: level 1 if S_18 = 1 and S_9 = 1 or S_20 = 1 and S_9 = 1; otherwise 0
   inputs: phph [cytosol] (activates), CO2 [extracellular] (activates), Ci [cytosol] (activates)
   CO2 and Ci actvate carbfix when phph is active.
- phph [cytosol]: level 1 if S_27 = 1 or S_21 = 1; otherwise 0
   inputs: BL [extracellular] (activates), RL [extracellular] (activates)
   BL and RL activate phph.
- FFA [cytosol]: level 1 if S_22 = 1; otherwise 0
   inputs: PLA2 [cytosol] (activates)
   PLA2 activates FFA.
- AnionCh [cytosol]: level 1 if S_43 = 1 and not (S_45 = 1) and not (S_27 = 1) and not (S_7 = 1) and not (S_42 = 1) and not (S_48 = 1) or S_7 = 1 and (not (S_42 = 1) and (S_18 = 1 or S_43 = 1) or S_42 = 1 and not (S_45 = 1) and not (S_27 = 1) or not (S_18 = 1) and not (S_42 = 1) and not (S_48 = 1) and not (S_43 = 1)) and not (S_42 = 1 or S_42 = 1 and (S_45 = 1 or S_18 = 1) and not (S_27 = 1) and not (S_48 = 1)) or S_42 = 1 and not (S_45 = 1) and not (S_27 = 1) and not (S_7 = 1) or S_18 = 1 and not (S_45 = 1) and not (S_27 = 1) and not (S_7 = 1) and not (S_42 = 1) and not (S_48 = 1) and not (S_43 = 1) or S_18 = 1 and S_43 = 1 or S_7 = 1 and S_42 = 1 and (not (S_45 = 1) and not (S_27 = 1) and not (S_48 = 1) or not (S_45 = 1) and not (S_27 = 1)) or S_18 = 1 and not (S_45 = 1) and not (S_27 = 1) and not (S_48 = 1) and not (S_43 = 1) and S_7 = 1 and S_42 = 1 or S_48 = 1 and not (S_42 = 1) or not (S_45 = 1 or S_7 = 1 or S_27 = 1 or S_18 = 1 or S_42 = 1 or S_48 = 1 or S_43 = 1); otherwise 0
   inputs: phot1_complex [cytosol] (dual effect), ABA [extracellular] (dual effect), BL [extracellular] (inhibits), Ci [cytosol] (dual effect), ABI1 [cytosol] (dual effect), Cac_high [cytosol] (dual effect), Ci_sup [cytosol] (dual effect)
   Cac-high, Ci, Ci_sup, and ABA are positive regulators of AnionCh. ABI1 and BL is a negative regulator of AnionCh. In order to correctly simulate "OR NOT" relationships (ex, Ci AND Ci_sup OR NOT Cac_high) in Cell Collective, additional positive and negative relationships have been added. The original Boolean equation reads as follows: ((((Cac_high ∨ ABA) ∧ ¬ABI1) ∨ (Ci ∧ Ci_sup)) ∨ (¬(((Cac_high ∨ ABA) ∧ ¬ABI1) ∨ (Ci ∧ Ci_sup)) ∧ ¬(phot1_complex ∨ BL)))
- phph_high [cytosol]: level 1 if S_21 = 1 and S_27 = 1; otherwise 0
   inputs: BL [extracellular] (activates), RL [extracellular] (activates)
   Red light activates phph_high when BL is active.
- HATPase_2 [cytosol]: level 1 if S_10 = 1 and S_26 = 1 and S_12 = 1 and S_49 = 1 and not (S_4 = 1) and not (S_48 = 1) or S_22 = 1 and S_9 = 1 and S_49 = 1 and not (S_26 = 1) and not (S_10 = 1) and not (S_4 = 1) and not (S_48 = 1) or S_10 = 1 and S_26 = 1 and not (S_9 = 1) and not (S_4 = 1) and not (S_49 = 1) and not (S_48 = 1) or S_10 = 1 and S_9 = 1 and S_49 = 1 and not (S_26 = 1) and not (S_4 = 1) and not (S_48 = 1) or S_22 = 1 and S_26 = 1 and S_9 = 1 and S_4 = 1 and S_49 = 1 and not (S_10 = 1) and not (S_48 = 1) or S_10 = 1 and S_26 = 1 and S_9 = 1 and S_12 = 1 and S_4 = 1 and S_49 = 1 and not (S_48 = 1) or S_22 = 1 and S_26 = 1 and not (S_9 = 1) and not (S_10 = 1) and not (S_4 = 1) and not (S_49 = 1) and not (S_48 = 1) or S_10 = 1 and S_26 = 1 and S_9 = 1 and S_4 = 1 and S_49 = 1 and not (S_48 = 1) or S_22 = 1 and S_26 = 1 and S_12 = 1 and S_49 = 1 and not (S_10 = 1) and not (S_4 = 1) and not (S_48 = 1); otherwise 0
   inputs: PK_1 [cytosol] (dual effect), phph [cytosol] (dual effect), FFA [cytosol] (dual effect), phph_high [cytosol] (activates), PLA2 [cytosol] (activates), Cac_high [cytosol] (inhibits), PK_3 [cytosol] (dual effect), PK_2 [cytosol] (dual effect)
   FFA and PLA2 are positive regulators of HATPase_2. FFA and PLA2 activate HATPase_2 when certain conditions or PK_2, PK_3, PK_1, and phph are met. Cac_high inhibits HATPase_2 and is dominant to FFA and PLA2.
- Cac [cytosol]: level 1 if S_15 = 1 and not (S_3 = 1) or S_35 = 1 and not (S_3 = 1) or S_7 = 1; otherwise 0
   inputs: CaIc [cytosol] (activates), ABA [extracellular] (activates), CaR [cytosol] (activates), CaATPase [cytosol] (inhibits)
   ABA activates Cac. CaATPase inhibits Cac and is dominant to CalC and CaR. Calc activates Cac. CaR activates Cac.
- CaR [cytosol]: level 1 if S_37 = 1 or S_2 = 1; otherwise 0
   inputs: NO [cytosol] (activates), PLC [cytosol] (activates)
   NO activates CaR. PLC activates CaR.
- HATPase_1 [cytosol]: level 1 if S_22 = 1 and (S_26 = 1 and S_9 = 1 and S_4 = 1 and S_49 = 1 and not (S_10 = 1) or S_26 = 1 and S_9 = 1 and not (S_10 = 1) and not (S_4 = 1) and not (S_49 = 1) or S_26 = 1 and S_4 = 1 and not (S_10 = 1) and not (S_49 = 1) or S_26 = 1 and S_49 = 1 and not (S_10 = 1) or S_9 = 1 and S_4 = 1 and S_49 = 1 and not (S_26 = 1) and not (S_10 = 1)) and not (S_48 = 1) or S_10 = 1 and (S_26 = 1 and S_49 = 1 and not (S_4 = 1) or S_9 = 1 and S_4 = 1 and S_49 = 1 and not (S_26 = 1) or S_26 = 1 and S_4 = 1 and not (S_49 = 1) or S_26 = 1 and S_9 = 1 and not (S_49 = 1) or S_26 = 1 and S_4 = 1 and S_49 = 1) and not (S_48 = 1); otherwise 0
   inputs: PK_1 [cytosol] (dual effect), phph [cytosol] (activates), FFA [cytosol] (dual effect), PLA2 [cytosol] (activates), Cac_high [cytosol] (inhibits), PK_3 [cytosol] (dual effect), PK_2 [cytosol] (dual effect)
   FFA and PLA2 are positive regulators of HATPase_1. FFA and PLA2 activate HATPase_1 when certain conditions of PK_2, PK_3, PK_1, and phph are met. Cac_high inhibits HATPase_1 and is dominant to FFA and PLA2.
- carbfix_high [cytosol]: level 1 if S_20 = 1 and S_12 = 1 or S_18 = 1 and S_12 = 1; otherwise 0
   inputs: CO2 [extracellular] (activates), Ci [cytosol] (activates), phph_high [cytosol] (activates)
   Ci and CO2 activate carbfix_high when phph_high is active.
- Ci [cytosol]: level 1 if S_20 = 1 and (S_24 = 1 or not (S_24 = 1) and not (S_17 = 1) and not (S_40 = 1)); otherwise 0
   inputs: CO2_high [extracellular] (dual effect), CO2 [extracellular] (activates), carbfix_high [cytosol] (inhibits), MCPS_high [cytosol] (inhibits)
   CO2 activates Ci either when CO2_high is active or when carbfix_high, CO2_high, and MCPS_high is inactive.
- PMV_pos  [cytosol]: level 1 if S_19 = 1 and (S_48 = 1 and S_11 = 1 and (S_13 = 1 or S_16 = 1 or S_44 = 1) or S_30 = 1 and S_11 = 1 and (S_13 = 1 or S_16 = 1 or S_44 = 1)) and not (S_38 = 1) or S_11 = 1 and (S_30 = 1 and not (S_13 = 1) and not (S_48 = 1) and not (S_16 = 1) and not (S_44 = 1) or not (S_13 = 1) and not (S_16 = 1) and not (S_44 = 1) and S_48 = 1 or S_19 = 1 and not (S_13 = 1) and not (S_38 = 1) and not (S_48 = 1) and not (S_16 = 1) and not (S_44 = 1)) or S_19 = 1 and (not (S_13 = 1) and not (S_30 = 1) and not (S_48 = 1) and not (S_16 = 1) and not (S_44 = 1) or S_30 = 1 and (S_13 = 1 or S_16 = 1 or S_44 = 1) or S_48 = 1 and (S_13 = 1 or S_16 = 1 or S_44 = 1)) and not (S_11 = 1 or S_38 = 1) or S_48 = 1 and not (S_13 = 1) and not (S_16 = 1) and not (S_44 = 1) and not (S_11 = 1 or S_38 = 1) or S_30 = 1 and not (S_13 = 1) and not (S_16 = 1) and not (S_44 = 1) and not (S_11 = 1 or S_38 = 1); otherwise 0
   inputs: PMV_pos  [cytosol] (activates), HATPase_2 [cytosol] (dual effect), KEV [cytosol] (dual effect), PMV_neg [cytosol] (inhibits), Cac_high [cytosol] (dual effect), HATPase_1 [cytosol] (dual effect), HATPase_3 [cytosol] (dual effect), AnionCh [cytosol] (dual effect)
   In order to correctly simulate "OR NOT" relationships (ex, PMV_neg or not PMV_pos) in Cell Collective, additional positive and negative relationships have been added. The original Boolean equation reads as follows:( not (HATPase_1 or HATPase_2 or HATPase_3) and (((AnionCh and PMV_neg) and (Cac_high or KEV)) or (not (AnionCh and PMV_neg) and not PMV_neg and PMV_pos) or (not (AnionCh and PMV_neg) and (not PMV_pos and not PMV_neg) and (Cac_high or KEV)))) or ((HATPase_1 or HATPase_2 or HATPase_3) and (not (AnionCh and PMV_neg)) and not PMV_neg and PMV_pos and (Cac_high or KEV)).
- PLA2 [cytosol]: level 1 if S_27 = 1 or S_21 = 1 or S_45 = 1; otherwise 0
   inputs: phot1_complex [cytosol] (activates), BL [extracellular] (activates), RL [extracellular] (activates)
   BL, RL, and phot1_complex are positive regulators of PLA2.
- ROS [cytosol]: level 1 if S_9 = 1 and S_39 = 1 and not (S_42 = 1); otherwise 0
   inputs: phph [cytosol] (activates), ABI1 [cytosol] (inhibits), PLD [cytosol] (activates)
   phph in conjunction with PDL, when ABl1 is inactive, activates ROS.
- Kin [cytosol]: level 1 if S_10 = 1 and (not (S_18 = 1) or not (S_43 = 1)) and S_38 = 1 or S_38 = 1 and S_43 = 1 and not (S_7 = 1) and not (S_18 = 1) and not (S_10 = 1) and not (S_48 = 1) or S_7 = 1 and (not (S_18 = 1) or not (S_43 = 1)) and S_38 = 1 or S_38 = 1 and not (S_7 = 1) and not (S_10 = 1) and not (S_48 = 1) and not (S_43 = 1); otherwise 0
   inputs: PMV_neg [cytosol] (activates), ABA [extracellular] (dual effect), FFA [cytosol] (dual effect), Ci [cytosol] (dual effect), Cac_high [cytosol] (inhibits), Ci_sup [cytosol] (dual effect)
   FFA, ABA, PMV_neg activate Kin when certain conditions with Ci, Ci_sup, Cac_high, ABA, and PMV_neg are met. In order to correctly simulate "OR NOT" relationships (ex, FFA or not Cac_high) in Cell Collective, additional positive and negative relationships have been added. The original Boolean equation reads as follows: (FFA or not Cac_high or ABA) and (not (Ci and Ci_sup))and PMV_neg.
- PK_1 [cytosol]: level 1 if S_36 = 1 and (not (S_46 = 1) or S_46 = 1 and not (S_34 = 1)) and not (S_43 = 1 or S_18 = 1) or S_46 = 1 and S_34 = 1 and not (S_36 = 1) and not (S_43 = 1 or S_18 = 1) or S_18 = 1 and S_36 = 1 and S_46 = 1 and not (S_34 = 1) and not (S_43 = 1) or S_43 = 1 and (S_36 = 1 and S_34 = 1 and not (S_46 = 1) or S_36 = 1 and S_46 = 1 and not (S_34 = 1)) and not (S_18 = 1); otherwise 0
   inputs: PP1cc_1 [cytosol] (dual effect), PP1cc_3 [cytosol] (dual effect), PP1cc_2 [cytosol] (dual effect), Ci [cytosol] (dual effect), Ci_sup [cytosol] (dual effect)
   Ci and Ci_sup are negative regulators of PK_1 and are dominant to The PP1cc's. PP1cc_1 and PP1cc_2 are positive regulators of PK_1 when specific combinations of each PP1cc are met. Ci and Ci_sup can activate PK_1 when specific conditions of PP1cc are met.
- SO_3 [cytosol]: level 1 if S_44 = 1 and S_1 = 1; otherwise 0
   inputs: HATPase_3 [cytosol] (activates), Kv [cytosol] (activates)
   HATPase_1 activates SO_1 when Kv is active.
- SO_1 [cytosol]: level 1 if S_16 = 1 and S_1 = 1; otherwise 0
   inputs: HATPase_1 [cytosol] (activates), Kv [cytosol] (activates)
   HATPase_1 activates SO_1 when Kv is active.
- KEV [cytosol]: level 1 if S_48 = 1 and S_1 = 1; otherwise 0
   inputs: Cac_high [cytosol] (activates), Kv [cytosol] (activates)
   Cac_high in conjunction with Kv activates KEV.
- Kc [cytosol]: level 1 if S_16 = 1 and (S_1 = 1 and S_30 = 1 or S_25 = 1) and not (S_5 = 1) or S_44 = 1 and (S_30 = 1 and S_1 = 1 or S_25 = 1) and not (S_11 = 1 or S_5 = 1 or S_6 = 1) or S_44 = 1 and (S_13 = 1 and S_30 = 1 and S_11 = 1 and S_1 = 1 or S_25 = 1 and S_13 = 1 and S_11 = 1) and not (S_5 = 1 or S_6 = 1) or S_13 = 1 and (S_25 = 1 or S_30 = 1 and S_1 = 1) and not (S_11 = 1 or S_5 = 1 or S_6 = 1); otherwise 0
   inputs: Kin [cytosol] (activates), HATPase_2 [cytosol] (activates), KEV [cytosol] (activates), HATPase_1 [cytosol] (activates), AnionCh_high [cytosol] (inhibits), HATPase_3 [cytosol] (activates), AnionCh [cytosol] (dual effect), Kv [cytosol] (activates), Kout [cytosol] (inhibits)
   HATPase_1, HATPase_2, and HATPase_3 activate Kc when Kin or Kv and KEV are active. HATPase also activates Kc when AnionCh, HATPase_2, and KEV are active or when AnionCh and HATPase_2 and Kin is active. Kout inhibits Kc and is dominant to HATPase_1, HATPase_2, and HATPase_3. AnionCh_high inhibits Kc and is dominant to HATPase_2 and HATPase_3. AnionCh can either inhibit or activate Kc depending on certain conditions.
- MCPS [cytosol]: level 1 if S_18 = 1 and (S_27 = 1 or S_21 = 1) or S_43 = 1 and (S_27 = 1 or S_21 = 1); otherwise 0
   inputs: BL [extracellular] (activates), Ci [cytosol] (activates), RL [extracellular] (activates), Ci_sup [cytosol] (activates)
   Ci and Ci_sup activate MCPS when either BL or RL is active.
- SO_2 [cytosol]: level 1 if S_13 = 1 and S_1 = 1 or S_41 = 1 and not (S_1 = 1); otherwise 0
   inputs: HATPase_2 [cytosol] (activates), sucrose [cytosol] (activates), Kv [cytosol] (dual effect)
   HATPase_1 activates SO_1 when Kv is active.
- PP1cc_3 [cytosol]: level 1 if S_27 = 1 and S_39 = 1 and not (S_47 = 1) or S_47 = 1 and not (S_45 = 1) and not (S_27 = 1) or S_45 = 1 and S_39 = 1 and not (S_47 = 1) or not (S_45 = 1 or S_27 = 1 or S_39 = 1 or S_47 = 1); otherwise 0
   inputs: phot1_complex [cytosol] (dual effect), BL [extracellular] (dual effect), PLD [cytosol] (dual effect), PLD_high [cytosol] (dual effect)
   PLD_high activates PP1cc_2 when BL and photo1_complex are inactive. BL and photo1_complex activates PP1cc_2 when PLD is active and PLD_high are inactive. In order to correctly simulate "OR NOT" relationships (ex, Ci AND Ci_sup OR NOT Cac_high) in Cell Collective, additional positive and negative relationships have been added. The original Boolean equation reads as follows: (not (phot1_complex or BL)and not (PLD and not PLD_high)) or ((phot1_complex or BL) and PLD and not PLD_high).
- CaIc [cytosol]: level 1 if S_38 = 1 or S_23 = 1; otherwise 0
   inputs: PMV_neg [cytosol] (activates), ROS [cytosol] (activates)
   ROS activates Calc. PMV-neg activates Calc.
- PP1cc_1 [cytosol]: level 1 if S_27 = 1 or S_45 = 1; otherwise 0
   inputs: phot1_complex [cytosol] (activates), BL [extracellular] (activates)
   BL or photo1_complex activates PP1cc1.
- NO [cytosol]: level 1 if S_9 = 1 and S_23 = 1; otherwise 0
   inputs: phph [cytosol] (activates), ROS [cytosol] (activates)
   phph in conjunction with ROS activates NO.
- PMV_neg [cytosol]: level 1 if S_16 = 1 and (not (S_19 = 1) or S_38 = 1 and S_11 = 1) and not (S_30 = 1 or S_48 = 1) or S_13 = 1 and (S_38 = 1 and S_11 = 1 or not (S_19 = 1)) and not (S_30 = 1 or S_48 = 1) or S_38 = 1 and (not (S_19 = 1) and not (S_13 = 1) and not (S_30 = 1) and not (S_48 = 1) and not (S_16 = 1) and not (S_11 = 1) and not (S_44 = 1) or not (S_48 = 1) and (S_13 = 1 or S_16 = 1 or S_44 = 1) or S_48 = 1 and (S_13 = 1 or S_16 = 1 or S_44 = 1) or S_19 = 1 and not (S_13 = 1) and not (S_30 = 1) and not (S_48 = 1) and not (S_16 = 1) and not (S_44 = 1) and not (S_11 = 1)) and not (S_11 = 1) or S_44 = 1 and (S_38 = 1 and S_11 = 1 or not (S_19 = 1)) and not (S_30 = 1 or S_48 = 1); otherwise 0
   inputs: PMV_pos  [cytosol] (dual effect), HATPase_2 [cytosol] (dual effect), KEV [cytosol] (inhibits), PMV_neg [cytosol] (activates), Cac_high [cytosol] (dual effect), HATPase_1 [cytosol] (dual effect), AnionCh [cytosol] (dual effect), HATPase_3 [cytosol] (dual effect)
   In order to correctly simulate "OR NOT" relationships (ex, PMV_neg or not PMV_pos) in Cell Collective, additional positive and negative relationships have been added. The original Boolean equation reads as follows: ((HATPase_1 or HATPase_2 or HATPase_3) and (((AnionCh and PMV_neg) and not (Cac_high or KEV)) or (not (AnionCh and PMV_neg) and ((PMV_neg) or ((not PMV_pos and not PMV_neg) and not (Cac_high or KEV)))))) or (not (HATPase_1 or HATPase_2 or HATPase_3) and (not (AnionCh and PMV_neg))and PMV_neg and not (Cac_high or KEV))
- PLD [cytosol]: level 1 if S_7 = 1 or S_37 = 1; otherwise 0
   inputs: ABA [extracellular] (activates), NO [cytosol] (activates)
   ABA activates PLD. NO activates PLD.
- MCPS_high [cytosol]: level 1 if S_18 = 1 and S_27 = 1 and S_21 = 1 or S_43 = 1 and S_27 = 1 and S_21 = 1; otherwise 0
   inputs: BL [extracellular] (activates), Ci [cytosol] (activates), RL [extracellular] (activates), Ci_sup [cytosol] (activates)
   Ci and Ci_sup activate MCPS_high when either BL or RL is active.
- sucrose [cytosol]: level 1 if S_39 = 1 and not (S_7 = 1); otherwise 0
   inputs: ABA [extracellular] (inhibits), PLD [cytosol] (activates)
   PLD activates sucrose. ABA inhibits sucrose and is dominant to PLD.
- ABI1 [cytosol]: level 1 if not (S_7 = 1); otherwise 0
   inputs: ABA [extracellular] (inhibits)
   ABA inhibits ABl1.
- Ci_sup [cytosol]: level 1 if S_20 = 1 and (S_24 = 1 or S_17 = 1 or S_40 = 1); otherwise 0
   inputs: CO2_high [extracellular] (activates), CO2 [extracellular] (activates), carbfix_high [cytosol] (activates), MCPS_high [cytosol] (activates)
   CO2 activates Ci_sup when carbfix_high, CO2_high, or MCPS_high is active.
- HATPase_3 [cytosol]: level 1 if S_10 = 1 and S_26 = 1 and S_9 = 1 and S_4 = 1 and not (S_48 = 1 or S_9 = 1 and not (S_12 = 1)) or S_10 = 1 and S_12 = 1 and S_4 = 1 and S_49 = 1 and not (S_26 = 1) and not (S_22 = 1) and not (S_48 = 1) or S_10 = 1 and S_26 = 1 and S_9 = 1 and S_49 = 1 and not (S_4 = 1) and not (S_12 = 1 or S_48 = 1) or S_22 = 1 and S_26 = 1 and S_9 = 1 and not (S_10 = 1) and not (S_4 = 1) and not (S_49 = 1) and not (S_48 = 1) or S_22 = 1 and S_26 = 1 and S_4 = 1 and not (S_10 = 1) and not (S_49 = 1) and not (S_48 = 1) or S_10 = 1 and S_26 = 1 and S_9 = 1 and not (S_12 = 1) and not (S_49 = 1) and not (S_48 = 1) or S_22 = 1 and S_49 = 1 and (not (S_26 = 1) or not (S_4 = 1)) and not (S_12 = 1 or S_48 = 1 or S_9 = 1 and not (S_12 = 1)) or S_22 = 1 and S_26 = 1 and S_9 = 1 and S_49 = 1 and not (S_10 = 1) and not (S_4 = 1) and not (S_12 = 1 or S_48 = 1) or S_22 = 1 and S_12 = 1 and S_49 = 1 and not (S_26 = 1) and not (S_10 = 1) and not (S_4 = 1) and not (S_48 = 1) or S_10 = 1 and S_49 = 1 and not (S_4 = 1) and not (S_12 = 1 or S_48 = 1 or S_9 = 1 and not (S_12 = 1)) or S_22 = 1 and S_26 = 1 and S_9 = 1 and S_49 = 1 and not (S_12 = 1 or S_48 = 1 or S_9 = 1 and not (S_12 = 1)) or S_22 = 1 and S_26 = 1 and S_9 = 1 and not (S_4 = 1) and not (S_49 = 1) and not (S_12 = 1 or S_48 = 1 or S_9 = 1 and not (S_12 = 1)) or S_10 = 1 and S_26 = 1 and S_4 = 1 and not (S_48 = 1 or S_9 = 1 and not (S_12 = 1)) or S_10 = 1 and S_12 = 1 and S_49 = 1 and not (S_26 = 1) and not (S_4 = 1) and not (S_48 = 1) or S_10 = 1 and S_26 = 1 and S_9 = 1 and not (S_4 = 1) and not (S_49 = 1) and not (S_48 = 1 or S_9 = 1 and not (S_12 = 1)) or S_10 = 1 and S_4 = 1 and S_49 = 1 and not (S_12 = 1 or S_48 = 1 or S_9 = 1 and not (S_12 = 1)) or S_22 = 1 and S_26 = 1 and S_4 = 1 and not (S_12 = 1 or S_48 = 1 or S_9 = 1 and not (S_12 = 1)) or S_22 = 1 and S_4 = 1 and S_49 = 1 and not (S_48 = 1 or S_9 = 1 and not (S_12 = 1)); otherwise 0
   inputs: PK_1 [cytosol] (dual effect), phph [cytosol] (dual effect), FFA [cytosol] (dual effect), phph_high [cytosol] (dual effect), PLA2 [cytosol] (dual effect), Cac_high [cytosol] (inhibits), PK_3 [cytosol] (dual effect), PK_2 [cytosol] (dual effect)
   FFA and PLA2 are positive regulators of HATPase_3. FFA and PLA2 activate HATPase_3 when certain conditions or PK_2, PK_3, PK_1, phph and phph_high are met. Cac_high inhibits HATPase_3 and is dominant to FFA and PLA2.
- phot1_complex [cytosol]: level 1 if S_27 = 1; otherwise 0
   inputs: BL [extracellular] (activates)
   BL activates phot1_complex.
- PP1cc_2 [cytosol]: level 1 if S_39 = 1 and not (S_45 = 1) and not (S_27 = 1) and not (S_47 = 1) or S_45 = 1 and not (S_39 = 1) and not (S_47 = 1) or S_27 = 1 and not (S_39 = 1) and not (S_47 = 1) or not (S_45 = 1 or S_27 = 1 or S_39 = 1 or S_47 = 1); otherwise 0
   inputs: phot1_complex [cytosol] (dual effect), BL [extracellular] (dual effect), PLD [cytosol] (dual effect), PLD_high [cytosol] (inhibits)
   BL and photo1_complex activates PP1cc_2 when PLD is inactive. PLD_high inhibits PP1cc_2 and is dominant to BL, photo1_complex, and PLD. PLD_high activates PP1cc_2 when BL or photo1_complex are inactive. In order to correctly simulate "OR NOT" relationships (ex, Ci AND Ci_sup OR NOT Cac_high) in Cell Collective, additional positive and negative relationships have been added. The original Boolean equation reads as follows: ((phot1_complex or BL)and not PLD and not PLD_high) or (not (phot1_complex or BL)and not PLD_high).
- PLD_high [cytosol]: level 1 if S_7 = 1 and S_37 = 1; otherwise 0
   inputs: ABA [extracellular] (activates), NO [cytosol] (activates)
   ABA activates PLD_high when NO is active.
- Cac_high [cytosol]: level 1 if S_15 = 1 and S_7 = 1 and not (S_3 = 1) or S_35 = 1 and S_7 = 1 and not (S_3 = 1); otherwise 0
   inputs: CaIc [cytosol] (activates), ABA [extracellular] (activates), CaR [cytosol] (activates), CaATPase [cytosol] (inhibits)
   CalC and CaR activate Cac_high when ABA is active. CaATPase inhibits Cac_high and is dominant to CalC and CaR.
- PK_2 [cytosol]: level 1 if S_34 = 1 and not (S_36 = 1) and not (S_46 = 1) and not (S_43 = 1 or S_18 = 1) or S_36 = 1 and S_18 = 1 and not (S_46 = 1) and not (S_43 = 1) or S_43 = 1 and (S_36 = 1 and not (S_34 = 1) and not (S_46 = 1) or S_34 = 1 and S_46 = 1 and not (S_36 = 1) or S_36 = 1 and S_46 = 1 and not (S_34 = 1)) and not (S_18 = 1) or S_46 = 1 and (not (S_36 = 1) and not (S_34 = 1) or S_36 = 1 and S_34 = 1 or S_36 = 1 and not (S_34 = 1)) and not (S_43 = 1 or S_18 = 1) or not (S_36 = 1 or S_34 = 1 or S_46 = 1 or S_18 = 1 or S_43 = 1); otherwise 0
   inputs: PP1cc_1 [cytosol] (dual effect), PP1cc_3 [cytosol] (dual effect), PP1cc_2 [cytosol] (dual effect), Ci [cytosol] (dual effect), Ci_sup [cytosol] (dual effect)
   PP1cc_1 and PP1cc_2 are positive regulators of PK_1 when specific combinations of each PP1cc are met. Ci and Ci_sup can activate PK_1 when specific conditions of PP1cc are met. Ci and Ci_sup are negative regulators of PK_1 and are dominant to The PP1cc's.